Possible Homo sapiens genes, matched automatically to the figure's text: HK2, LDHA, G6PD

Caption: The crosstalk between AMPK signaling and PI3K/AKT signaling pathway associated with the energy metabolism in BC. The activation of AMPK signaling promotes the AKT activity, and the activation of AKT inhibits AMPK signaling. Both signaling pathways can be involved in BC progression by regulating energy metabolism. PI3K, phosphoinositide 3- kinase; AKT, protein kinase B; G6PD, glucose-6-phosphate dehydrogenase; HK, hexokinase; PFK, phosphofructokinase; LDHA, lactate dehydrogenase A; PPP, pentose phosphate pathway; LKB1, liver kinase B1; ACC, acetyl‑ CoA carboxylase.
Paper: Energy metabolism pathways in breast cancer progression: The reprogramming, crosstalk, and potential therapeutic targets. Xuewei Zheng, et al. Transl Oncol. 2022 Dec;26:101534. PMC9482139, F2
Pathway figure: Energy metabolism pathways in breast cancer progression: The reprogramming, crosstalk, and potential therapeutic targets
